A KEGG ortholog group

Functional classification
* KEGG Orthology (KO) > Not Included in Pathway or Brite > Unclassified: genetic information processing > Viral proteins

The ortholog described above: Megaviricetes DNA primase
KEGG ortholog K27331
